Regulated entity: AL/b2 integrin
Type: complex
Organism: Homo sapiens
Identifier: SIGNOR-C169
Members: ITGB2, ITGAL

Curated causal relations that act on it:
1. CD226 (CD226 antigen) up-regulates AL/b2 integrin (complex) (indirect).
  Evidence (PMID 15039383; Homo sapiens, natural killer cell): CD226 and LFA-1 cooperate in cytotoxicity and cytokine secretion mediated by T and NK cells These results were consistent with our observation that cross-linking CD226 with anti- CD226 mAb did not induce re-directed cytotoxicity against P815 by LFA-1-deficient LAD NK clones (Fig. 4D), suggesting a requirement for LFA-1 for CD226-mediated cytotoxicity.
2. ECM (stimulus) up-regulates AL/b2 integrin (complex).
  Evidence (PMID 30889378; Homo sapiens): Upon binding to the extracellular matrix (ECM), the integrins organize the cytoskeleton and activate intracellular signaling, regulating complex cellular behaviors, including survival, proliferation, migration, and various cell fate transitions
3. Kindlin (protein family: FERMT3, FERMT2, FERMT1) up-regulates the activity of AL/b2 integrin (complex) by binding.
  Evidence (PMID 29544897; Homo sapiens): Kindlins bind with β-integrin cytoplasmic tails and execute broad biological functions including directed cell migration, proliferation, differentiation and survival.
4. RAP1A (Ras-related protein Rap-1A) up-regulates the activity of AL/b2 integrin (complex) by binding.
  Evidence (PMID 12808052; Mus musculus, pro-B-lymphocyte): The critical cytoplasmic regions of the alphaL/beta2 integrin in Rap1-induced adhesion and migration Rap1 is a potent inside-out signal that increases LFA-1 adhesive activity.
5. RAP1B (Ras-related protein Rap-1b) up-regulates the activity of AL/b2 integrin (complex) by binding.
  Evidence (PMID 12808052; Mus musculus, pro-B-lymphocyte): The critical cytoplasmic regions of the alphaL/beta2 integrin in Rap1-induced adhesion and migration Rap1 is a potent inside-out signal that increases LFA-1 adhesive activity.
6. TLN1 (Talin-1) up-regulates the activity of AL/b2 integrin (complex) by binding.
  Evidence (PMID 19118207; Mus musculus, blood platelet): Over the past 10 years, the binding of talin to the cytoplasmic tail of integrin-β subunits has been established to have a key role in integrin activation. Binding of the phosphotyrosinebinding (PTB)-domain-like subdomain of the protein 4.1, ezrin, radixin, moesin (FERM) domain of talin to the conserved WxxxNP(I/L)Y motif of the β-integrin tail permits additional weaker interactions between talin and the membrane-proximal region of the tail that trigger integrin activation, probably through the disruption of inhibitory interactions between α- and β-subunit cytoplasmic tails.
7. DOK1 (Docking protein 1) down-regulates the activity of AL/b2 integrin (complex) by binding.
  Evidence (PMID 19118207; Homo sapiens): Integrins also bind to many PTBdomain-containing proteins (Calderwood et al., 2003) – including Dok1 and integrincytoplasmic-domain-associated protein 1 (ICAP1) – and these can compete with talin for binding to integrin and so can impair activation
8. ITGB1BP1 (Integrin beta-1-binding protein 1) down-regulates the activity of AL/b2 integrin (complex) by binding.
  Evidence (PMID 19118207; Homo sapiens): Integrins also bind to many PTBdomain-containing proteins (Calderwood et al., 2003) – including Dok1 and integrincytoplasmic-domain-associated protein 1 (ICAP1) – and these can compete with talin for binding to integrin and so can impair activation
9. ITGAL (Integrin alpha-L) is a component of AL/b2 integrin (complex).
  Evidence (PMID 16988024): Integrins are one of the major families of cell adhesion receptors (Humphries, 2000; Hynes, 2002). All integrins are non-covalently-linked, heterodimeric molecules containing an α and a β subunit. Both subunits are type I transmembrane proteins, containing large extracellular domains and mostly short cytoplasmic domains (Springer and Wang, 2004; Arnaout et al., 2005). Mammalian genomes contain 18 α subunit and 8 β subunit genes, and to date 24 different α,β combinations have been identified at the protein level. Although some subunits only appear in a single heterodimer, twelve integrins contain the β1 subunit, and five contain αV.
10. ITGB2 (Integrin beta-2) is a component of AL/b2 integrin (complex).
  Evidence (PMID 16988024): Integrins are one of the major families of cell adhesion receptors (Humphries, 2000; Hynes, 2002). All integrins are non-covalently-linked, heterodimeric molecules containing an α and a β subunit. Both subunits are type I transmembrane proteins, containing large extracellular domains and mostly short cytoplasmic domains (Springer and Wang, 2004; Arnaout et al., 2005). Mammalian genomes contain 18 α subunit and 8 β subunit genes, and to date 24 different α,β combinations have been identified at the protein level. Although some subunits only appear in a single heterodimer, twelve integrins contain the β1 subunit, and five contain αV.